# (Gal)2 (GlcNAc)1 (LFuc)1
KEGG glycan G07017

Properties:
  Mass: 691.6
  Composition: (Gal)2 (GlcNAc)1 (LFuc)1

Cross-references:
  CCSD
  GlyTouCan: G92790YQ
  JCGGDB: JCGG-STR012889
